# FaS-aS1 (FAS antisense RNA 1)

Organism: Homo sapiens
Source: OmniPath curated lncRNA targets

Targets, direction not stated (1):
- RBM5 (RNA binding motif protein 5): ncRDeathDB; PMID 24811343
